ZNF281: pathway-derived functional interactions
Reactome functional interaction network. Organism: Homo sapiens.

- ZNF281 is acted on by [expression control] PBX3.